ARHGEF37 (Homo sapiens): relations recorded in Comparative Toxicogenomics Database
Gene-to-gene relations here were derived automatically, often by joining two papers through a shared chemical. They need not mean that one gene acts on the other.

ARHGEF37 has its expression controlled by NOG [PMID 27188386]; TGFB1 [PMID 30165855].
ARHGEF37 is affected by 17beta-estradiol [PMID 30165855, 31614463]; 2,4-dichlorophenol [PMID 34523531]; Aflatoxin B2 alpha [PMID 30157460]; Enterolactone [PMID 19167446]; FR900359 [PMID 37730182]; N(alpha)-methyl-L-tryptophan [PMID 31054353]; N-Nitrosopyrrolidine [PMID 32234424]; O-methyleugenol [PMID 32234424]; S-(1,2-dichlorovinyl)-L-cysteine [PMID 35811015]; aflatoxin B1 [PMID 27153756, 30157460, 33354967]; aristolochic acid A [PMID 33212167]; belinostat [PMID 26272509, 27188386]; benzo[a]pyrene [PMID 30157460]; benzo[e]pyrene [PMID 30157460]; bisphenol A [PMID 31601247]; calcitriol [PMID 21592394, 26485663]; cisplatin [PMID 27392435]; coumestrol [PMID 19167446]; dorsomorphin [PMID 27188386]; entinostat [PMID 27188386]; methapyrilene [PMID 30157460]; silicon dioxide [PMID 25895662, 28425640]; sunitinib [PMID 31533062]; testosterone [PMID 21592394]; trichostatin A [PMID 24935251].
ARHGEF37 is affected by triclosan [PMID 30510588]; valproic acid [PMID 29154799].